MNXR105582: Amino Acid-Polyamine-Organocation (APC)

Reaction: L-proline [side 1] + L-cysteine [side 2] = L-proline [side 2] + L-cysteine [side 1]
Mass and charge balanced. Transport between compartments.
Compounds:
- L-proline (MNXM114; chebi:60039), C5H9NO2, charge 0, SMILES O=C([O-])[C@@H]1CCC[NH2+]1
- L-cysteine (MNXM738068; chebi:35235), C3H7NO2S, charge 0, SMILES [NH3+][C@@H](CS)C(=O)[O-]
EC numbers: 2.A.3.8.1

The same reaction in each source database:
- BiGG r1636 (Amino Acid-Polyamine-Organocation (APC)): L-Cysteine [cytosol] + L-Proline [extracellular] = L-Proline [cytosol] + L-Cysteine [extracellular]
- VMH r1636: L-cysteine [extracellular] + L-proline [cytosol] => L-cysteine [cytosol] + L-proline [extracellular]
